Gene set: NELSON_ABA_4H_DN
Species: Arabidopsis thaliana
Database: PlantGSEA
Description: Down-regulated genes -ABA 4 HR (TableS3 PubmedID:17923671)
Collection: Literature

Genes (172):
AACT1, ACO2, ACR4, AO, AOAT2, APS3, ARA4, ARR7, AS1, ASA2, AT1G04040, AT1G09750, AT1G11330, AT1G14960, AT1G23110, AT1G29720, AT1G30820, AT1G33600, AT1G51400, AT1G52190, AT1G55450, AT1G64500, AT1G65490, AT1G66820, AT1G71140,
AT1G72910, AT1G76520, AT1G80280, AT2G16005, AT2G25100, AT2G30600, AT2G37540, AT2G38870, AT2G43150, AT2G43630, AT2G45180, AT3G01060, AT3G02630, AT3G03770, AT3G04210, AT3G09540, AT3G10720, AT3G11810, AT3G13350, AT3G14220, AT3G23550, AT3G28480, AT3G28550, AT3G44450, AT3G45770,
AT3G47380, AT3G50270, AT3G51290, AT3G54400, AT3G54580, AT3G62040, AT4G11290, AT4G19410, AT4G23500, AT4G24350, AT4G26540, AT4G27300, AT4G28440, AT4G30170, AT4G32420, AT4G36850, AT4G38660, AT5G07030, AT5G11420, AT5G17820, AT5G18380, AT5G19240, AT5G27560, AT5G28150, AT5G35480,
AT5G35735, AT5G37980, AT5G37990, AT5G40450, AT5G43020, AT5G44020, AT5G44530, AT5G51010, AT5G53900, AT5G59080, AT5G62210, BAM6, BBX14, BGLU21, C4H, CaS, CDEF1, CEP2, CHX20, CML42, CRCK2, CRK21, CRK4, CYP705A5, CYP708A2,
CYP71B7, CYP83A1, DCF, DIN11, DRT100, ENH1, ER, EXO, EXPB1, FLA9, FNR2, FRO3, G6PD1, GLE1, GLK2, GUN4, GUS3, IAA7, IMD2, IMS2, LCR67, LHCB4.2, LHCB4.3, LURP1, MEE3,
MES18, MGD2, MGDC, MLP328, MLP329, MPK3, MRU1, NADP-ME2, NdhS, NHL12, NIP1;2, NIT4, NPC2, ORG1, PAP12, PAP3, PDF1.2, PDF1.2b, PDF1.2c, PDF1.3, PDIL2-2, PFA-DSP2, PKS1, PME5, PMEPCRA,
PPT2, PRXCA, PSBR, PYL4, RHS13, RLP26, RPL, RUS3, SHA1, SLP2, SPX1, SQP1, ST4B, STH, SVP, TBL45, TCP4, THAS1, UGT72B3, UGT72E2, XTH14, ZFP4
